PPP1R3C: pathway-derived functional interactions
Reactome functional interaction network. Organism: Homo sapiens.

PPP1R3C acts on [catalysis, same complex, shared input] GYG2, GYS2.
PPP1R3C acts on and is acted on by [catalysis, same complex, shared input] EPM2A, GYG1, GYS1.
PPP1R3C is acted on by [catalysis] NHLRC1.
PPP1R3C is functionally linked, without direction, to [shared input] RPS27A, UBA52, UBB, UBC.